Reaction: glutathione:hydroperoxide oxidoreductase
KEGG reaction R12578

Equation
2 Glutathione + ROOH <=> Glutathione disulfide + H2O + ROH

Compounds
H2O (C00001, H2O)
Glutathione (C00051, C10H17N3O6S)
Glutathione disulfide (C00127, C20H32N6O12S2)
ROH (C01335, HOR)
ROOH (C15498, HO2R)

Substrate-product pairs
Glutathione / Glutathione disulfide (RC00011)

Pathways
Glutathione metabolism (map00480)
Metabolic pathways (map01100)

Enzymes
glutathione-dependent peroxiredoxin (EC 1.11.1.27)

Orthologs
peroxiredoxin 6 (PRDX6, K11188): human PRDX6; Arabidopsis PER1
glutathione-dependent peroxiredoxin (pgdX, K24136)
glutaredoxin/glutathione-dependent peroxiredoxin (PRX1, K24137): budding yeast PRX1
glutaredoxin/glutathione-dependent peroxiredoxin (prx3, K24138)
